4,7-phenanthroline
organism not stated, Comparative Toxicogenomics Database, MeSH C053487

4,7-phenanthroline results in decreased activity of protein:
- AHR (PMID 8593848)
